Galactosamine (part 2 of 3)
Mus musculus, Comparative Toxicogenomics Database, MeSH D005688

- 2-chloro-5-nitrobenzanilide inhibits the reaction [geraniol inhibits the reaction [[lipopolysaccharide, E coli O55-B5 co-treated with Galactosamine] results in increased expression of IL1B protein]] (PMID 30550845)
- 8-oxoberberine inhibits the reaction [[Lipopolysaccharides co-treated with Galactosamine] results in increased expression of IL1B mRNA] (PMID 35691465)
- 8-oxoberberine inhibits the reaction [[Lipopolysaccharides co-treated with Galactosamine] results in increased expression of IL1B protein] (PMID 35691465)
- Berberine inhibits the reaction [[Lipopolysaccharides co-treated with Galactosamine] results in increased expression of IL1B mRNA] (PMID 35691465)
- Berberine inhibits the reaction [[Lipopolysaccharides co-treated with Galactosamine] results in increased expression of IL1B protein] (PMID 35691465)
- [Galactosamine co-treated with lipopolysaccharide, E coli O55-B5] results in increased expression of IL1B mRNA (PMID 28887131)
- [Galactosamine co-treated with lipopolysaccharide, Escherichia coli O111 B4] results in increased expression of IL1B protein (PMID 28125915)
- geraniol inhibits the reaction [[lipopolysaccharide, E coli O55-B5 co-treated with Galactosamine] results in increased expression of IL1B protein] (PMID 30550845)
- Hemin inhibits the reaction [[Lipopolysaccharides co-treated with Galactosamine] results in increased expression of IL1B protein] (PMID 35691465)
- [lipopolysaccharide, E coli O55-B5 co-treated with Galactosamine] results in increased expression of IL1B protein (PMID 30550845)
- [Lipopolysaccharides co-treated with Galactosamine] results in increased expression of IL1B mRNA (PMID 35691465)
- [Lipopolysaccharides co-treated with Galactosamine] results in increased expression of IL1B protein (PMID 32453893, 35691465)
- nilotinib inhibits the reaction [[Galactosamine co-treated with lipopolysaccharide, Escherichia coli O111 B4] results in increased expression of IL1B protein] (PMID 28125915)
- ONO 1301 inhibits the reaction [[Galactosamine co-treated with lipopolysaccharide, E coli O55-B5] results in increased expression of IL1B mRNA] (PMID 28887131)
- S-allylcysteine inhibits the reaction [[Lipopolysaccharides co-treated with Galactosamine] results in increased expression of IL1B protein] (PMID 32453893)
- Silymarin inhibits the reaction [[Lipopolysaccharides co-treated with Galactosamine] results in increased expression of IL1B mRNA] (PMID 35691465)
- Silymarin inhibits the reaction [[Lipopolysaccharides co-treated with Galactosamine] results in increased expression of IL1B protein] (PMID 35691465)
- zinc protoporphyrin inhibits the reaction [8-oxoberberine inhibits the reaction [[Lipopolysaccharides co-treated with Galactosamine] results in increased expression of IL1B protein]] (PMID 35691465)
- 3-Hydroxybutyric Acid promotes the reaction [[lipopolysaccharide, E coli O55-B5 co-treated with Galactosamine] results in increased expression of IL6 protein] (PMID 31332890)
- 8-oxoberberine inhibits the reaction [[Lipopolysaccharides co-treated with Galactosamine] results in increased expression of IL6 mRNA] (PMID 35691465)
- 8-oxoberberine inhibits the reaction [[Lipopolysaccharides co-treated with Galactosamine] results in increased expression of IL6 protein] (PMID 35691465)
- Berberine inhibits the reaction [[Lipopolysaccharides co-treated with Galactosamine] results in increased expression of IL6 mRNA] (PMID 35691465)
- Berberine inhibits the reaction [[Lipopolysaccharides co-treated with Galactosamine] results in increased expression of IL6 protein] (PMID 35691465)
- cobaltiprotoporphyrin inhibits the reaction [[Lipopolysaccharides co-treated with Galactosamine] results in increased expression of IL6 protein] (PMID 15486963)
- [Galactosamine co-treated with lipopolysaccharide, E coli O55-B5] results in increased expression of IL6 mRNA (PMID 28887131)
- Hemin inhibits the reaction [[Lipopolysaccharides co-treated with Galactosamine] results in increased expression of IL6 protein] (PMID 35691465)
- [lipopolysaccharide, E coli O55-B5 co-treated with Galactosamine] results in increased expression of IL6 mRNA (PMID 24830863)
- [lipopolysaccharide, E coli O55-B5 co-treated with Galactosamine] results in increased expression of IL6 protein (PMID 24830863, 31332890)
- [Lipopolysaccharides co-treated with Galactosamine] results in increased expression of IL6 mRNA (PMID 35691465)
- [Lipopolysaccharides co-treated with Galactosamine] results in increased expression of IL6 protein (PMID 15486963, 32453893, 35691465)
- [Methylene Chloride co-treated with Biliverdine] inhibits the reaction [[Lipopolysaccharides co-treated with Galactosamine] results in increased expression of IL6 protein] (PMID 15486963)
- Rotenone inhibits the reaction [[lipopolysaccharide, E coli O55-B5 co-treated with Galactosamine] results in increased expression of IL6 mRNA] (PMID 24830863)
- Rotenone inhibits the reaction [[lipopolysaccharide, E coli O55-B5 co-treated with Galactosamine] results in increased expression of IL6 protein] (PMID 24830863)
- S-allylcysteine inhibits the reaction [[Lipopolysaccharides co-treated with Galactosamine] results in increased expression of IL6 protein] (PMID 32453893)
- Silymarin inhibits the reaction [[Lipopolysaccharides co-treated with Galactosamine] results in increased expression of IL6 mRNA] (PMID 35691465)
- Silymarin inhibits the reaction [[Lipopolysaccharides co-treated with Galactosamine] results in increased expression of IL6 protein] (PMID 35691465)
- zinc protoporphyrin inhibits the reaction [8-oxoberberine inhibits the reaction [[Lipopolysaccharides co-treated with Galactosamine] results in increased expression of IL6 protein]] (PMID 35691465)
- Glycyrrhetinic Acid inhibits the reaction [[lipopolysaccharide, Escherichia coli O111 B4 co-treated with Galactosamine] promotes the reaction [TRAF6 protein binds to IRAK1 protein]] (PMID 28213090)
- [lipopolysaccharide, Escherichia coli O111 B4 co-treated with Galactosamine] promotes the reaction [TRAF6 protein binds to IRAK1 protein] (PMID 28213090)
- [lipopolysaccharide, Escherichia coli O111 B4 co-treated with Galactosamine] results in increased expression of IRAK1 protein (PMID 28213090)
- 8-oxoberberine promotes the reaction [[Lipopolysaccharides co-treated with Galactosamine] results in increased degradation of KEAP1 protein] (PMID 35691465)
- [Lipopolysaccharides co-treated with Galactosamine] results in increased degradation of KEAP1 protein (PMID 35691465)
- Silymarin inhibits the reaction [[Lipopolysaccharides co-treated with Galactosamine] results in increased degradation of KEAP1 protein] (PMID 35691465)
- Silymarin promotes the reaction [[Lipopolysaccharides co-treated with Galactosamine] results in increased degradation of KEAP1 protein] (PMID 35691465)
- Galactosamine promotes the reaction [LEP gene mutant form results in increased expression of SPP1 mRNA] (PMID 19913045)
- Galactosamine promotes the reaction [LEP gene mutant form results in increased expression of SPP1 protein] (PMID 19913045)
- LEP gene mutant form results in increased susceptibility to Galactosamine (PMID 19913045)
- [LEP gene mutant form results in increased susceptibility to Galactosamine] which results in increased expression of SPP1 protein (PMID 19913045)
- SPP1 promotes the reaction [LEP gene mutant form results in increased susceptibility to Galactosamine] (PMID 19913045)
- Galactosamine promotes the reaction [LEPR gene mutant form results in increased expression of SPP1 mRNA] (PMID 19913045)
- Galactosamine promotes the reaction [LEPR gene mutant form results in increased expression of SPP1 protein] (PMID 19913045)
- LEPR gene mutant form results in increased susceptibility to Galactosamine (PMID 19913045)
- [LEPR gene mutant form results in increased susceptibility to Galactosamine] which results in increased expression of SPP1 protein (PMID 19913045)
- SPP1 promotes the reaction [LEPR gene mutant form results in increased susceptibility to Galactosamine] (PMID 19913045)
- baicalein inhibits the reaction [[Lipopolysaccharides co-treated with Galactosamine] results in increased expression of MAPK1 protein modified form] (PMID 20850421)
- [Galactosamine co-treated with lipopolysaccharide, E coli O55-B5] results in decreased phosphorylation of MAPK1 protein (PMID 28887131)
- [Galactosamine co-treated with Lipopolysaccharides] results in increased expression of MAPK1 protein modified form (PMID 20558151)
- gentiopicroside inhibits the reaction [[Galactosamine co-treated with Lipopolysaccharides] results in increased expression of MAPK1 protein modified form] (PMID 20558151)
- [Lipopolysaccharides co-treated with Galactosamine] results in increased expression of MAPK1 protein modified form (PMID 20850421)
- Silymarin inhibits the reaction [[Lipopolysaccharides co-treated with Galactosamine] results in increased expression of MAPK1 protein modified form] (PMID 20850421)
- baicalein inhibits the reaction [[Lipopolysaccharides co-treated with Galactosamine] results in increased expression of MAPK3 protein modified form] (PMID 20850421)
- [Galactosamine co-treated with lipopolysaccharide, E coli O55-B5] results in decreased phosphorylation of MAPK3 protein (PMID 28887131)
- [Galactosamine co-treated with Lipopolysaccharides] results in increased expression of MAPK3 protein modified form (PMID 20558151)
- gentiopicroside inhibits the reaction [[Galactosamine co-treated with Lipopolysaccharides] results in increased expression of MAPK3 protein modified form] (PMID 20558151)
- [Lipopolysaccharides co-treated with Galactosamine] results in increased expression of MAPK3 protein modified form (PMID 20850421)
- Silymarin inhibits the reaction [[Lipopolysaccharides co-treated with Galactosamine] results in increased expression of MAPK3 protein modified form] (PMID 20850421)
- [Galactosamine co-treated with lipopolysaccharide, E coli O55-B5] results in decreased expression of MET mRNA (PMID 28887131)
- (2-(4-(4-isopropoxybenzyl)-phenylamino) imidazoline) inhibits the reaction [ONO 1301 inhibits the reaction [[Galactosamine co-treated with lipopolysaccharide, E coli O55-B5] results in increased expression of MPO protein]] (PMID 28887131)
- 2-chloro-5-nitrobenzanilide inhibits the reaction [geraniol inhibits the reaction [[lipopolysaccharide, E coli O55-B5 co-treated with Galactosamine] results in increased activity of MPO protein]] (PMID 30550845)
- beraprost inhibits the reaction [[Galactosamine co-treated with lipopolysaccharide, E coli O55-B5] results in increased expression of MPO protein] (PMID 28887131)
- [Galactosamine co-treated with lipopolysaccharide, E coli O55-B5] results in increased expression of MPO protein (PMID 28887131)
- geraniol inhibits the reaction [[lipopolysaccharide, E coli O55-B5 co-treated with Galactosamine] results in increased activity of MPO protein] (PMID 30550845)
- [lipopolysaccharide, E coli O55-B5 co-treated with Galactosamine] results in increased activity of MPO protein (PMID 30550845)
- [Lipopolysaccharides co-treated with Galactosamine] results in increased activity of MPO protein (PMID 32453893)
- ONO 1301 inhibits the reaction [[Galactosamine co-treated with lipopolysaccharide, E coli O55-B5] results in increased expression of MPO protein] (PMID 28887131)
- S-allylcysteine inhibits the reaction [[Lipopolysaccharides co-treated with Galactosamine] results in increased activity of MPO protein] (PMID 32453893)
- [lipopolysaccharide, E coli O55-B5 co-treated with Galactosamine] results in increased phosphorylation of MTOR protein (PMID 37934488)
- beraprost inhibits the reaction [[Galactosamine co-treated with lipopolysaccharide, E coli O55-B5] results in increased expression of NFE2L2 mRNA] (PMID 28887131)
- [Galactosamine co-treated with lipopolysaccharide, E coli O55-B5] results in increased expression of NFE2L2 mRNA (PMID 28887131)
- [Lipopolysaccharides co-treated with Galactosamine] results in increased expression of NFE2L2 mRNA (PMID 30236599)
- [Lipopolysaccharides co-treated with Galactosamine] results in increased expression of NFE2L2 protein (PMID 30236599)
- ONO 1301 inhibits the reaction [[Galactosamine co-treated with lipopolysaccharide, E coli O55-B5] results in increased expression of NFE2L2 mRNA] (PMID 28887131)
- Plant Extracts promotes the reaction [[Lipopolysaccharides co-treated with Galactosamine] results in increased expression of NFE2L2 mRNA] (PMID 30236599)
- Plant Extracts promotes the reaction [[Lipopolysaccharides co-treated with Galactosamine] results in increased expression of NFE2L2 protein] (PMID 30236599)
- Silymarin promotes the reaction [[Lipopolysaccharides co-treated with Galactosamine] results in increased expression of NFE2L2 mRNA] (PMID 30236599)
- Silymarin promotes the reaction [[Lipopolysaccharides co-treated with Galactosamine] results in increased expression of NFE2L2 protein] (PMID 30236599)
- baicalein inhibits the reaction [[Lipopolysaccharides co-treated with Galactosamine] results in decreased expression of NFKBIA protein] (PMID 20850421)
- geraniol inhibits the reaction [[lipopolysaccharide, E coli O55-B5 co-treated with Galactosamine] results in increased expression of NFKBIA mRNA] (PMID 30550845)
- geraniol inhibits the reaction [[lipopolysaccharide, E coli O55-B5 co-treated with Galactosamine] results in increased expression of NFKBIA protein modified form] (PMID 30550845)
- Glycyrrhetinic Acid inhibits the reaction [[lipopolysaccharide, Escherichia coli O111 B4 co-treated with Galactosamine] results in increased phosphorylation of NFKBIA protein] (PMID 28213090)
- [lipopolysaccharide, E coli O55-B5 co-treated with Galactosamine] results in increased expression of NFKBIA mRNA (PMID 30550845)
- [lipopolysaccharide, E coli O55-B5 co-treated with Galactosamine] results in increased expression of NFKBIA protein modified form (PMID 30550845)
- [lipopolysaccharide, Escherichia coli O111 B4 co-treated with Galactosamine] results in increased phosphorylation of NFKBIA protein (PMID 28213090)
- [Lipopolysaccharides co-treated with Galactosamine] results in decreased expression of NFKBIA protein (PMID 20850421)
- Silymarin inhibits the reaction [[Lipopolysaccharides co-treated with Galactosamine] results in decreased expression of NFKBIA protein] (PMID 20850421)
- [Lipopolysaccharides co-treated with Galactosamine] results in increased expression of NLRP3 protein (PMID 32453893)
- S-allylcysteine inhibits the reaction [[Lipopolysaccharides co-treated with Galactosamine] results in increased expression of NLRP3 protein] (PMID 32453893)
- [Galactosamine co-treated with Lipopolysaccharides] results in increased expression of NOS2 mRNA (PMID 22107987)
- [Galactosamine co-treated with Lipopolysaccharides] results in increased expression of NOS2 protein (PMID 22107987)
- Indomethacin inhibits the reaction [[Galactosamine co-treated with Lipopolysaccharides] results in increased expression of NOS2 mRNA] (PMID 22107987)
- Indomethacin inhibits the reaction [[Galactosamine co-treated with Lipopolysaccharides] results in increased expression of NOS2 protein] (PMID 22107987)
- nimesulide inhibits the reaction [[Galactosamine co-treated with Lipopolysaccharides] results in increased expression of NOS2 mRNA] (PMID 22107987)
- nimesulide inhibits the reaction [[Galactosamine co-treated with Lipopolysaccharides] results in increased expression of NOS2 protein] (PMID 22107987)
- 8-oxoberberine promotes the reaction [[Lipopolysaccharides co-treated with Galactosamine] results in increased expression of NQO1 protein] (PMID 35691465)
- [Galactosamine co-treated with lipopolysaccharide, E coli O55-B5] results in increased expression of NQO1 mRNA (PMID 28887131)
- [Lipopolysaccharides co-treated with Galactosamine] results in increased expression of NQO1 protein (PMID 35691465)
- Silymarin promotes the reaction [[Lipopolysaccharides co-treated with Galactosamine] results in increased expression of NQO1 protein] (PMID 35691465)
- [lipopolysaccharide, E coli O55-B5 co-treated with Galactosamine] results in increased phosphorylation of PIK3R1 protein (PMID 37934488)
- [Plant Extracts co-treated with Lipopolysaccharides co-treated with Galactosamine] results in increased expression of PPARA mRNA (PMID 30236599)
- [Plant Extracts co-treated with Lipopolysaccharides co-treated with Galactosamine] results in increased expression of PPARA protein (PMID 30236599)
- [Silymarin co-treated with Lipopolysaccharides co-treated with Galactosamine] results in increased expression of PPARA mRNA (PMID 30236599)
- [Silymarin co-treated with Lipopolysaccharides co-treated with Galactosamine] results in increased expression of PPARA protein (PMID 30236599)
- geraniol inhibits the reaction [[lipopolysaccharide, E coli O55-B5 co-treated with Galactosamine] results in decreased expression of PPARG mRNA] (PMID 30550845)
- geraniol inhibits the reaction [[lipopolysaccharide, E coli O55-B5 co-treated with Galactosamine] results in decreased expression of PPARG protein] (PMID 30550845)
- [lipopolysaccharide, E coli O55-B5 co-treated with Galactosamine] results in decreased expression of PPARG mRNA (PMID 30550845)
- [lipopolysaccharide, E coli O55-B5 co-treated with Galactosamine] results in decreased expression of PPARG protein (PMID 30550845)
- [Plant Extracts co-treated with Lipopolysaccharides co-treated with Galactosamine] results in increased expression of PPARG mRNA (PMID 30236599)
- [Plant Extracts co-treated with Lipopolysaccharides co-treated with Galactosamine] results in increased expression of PPARG protein (PMID 30236599)
- [Silymarin co-treated with Lipopolysaccharides co-treated with Galactosamine] results in increased expression of PPARG mRNA (PMID 30236599)
- [Silymarin co-treated with Lipopolysaccharides co-treated with Galactosamine] results in increased expression of PPARG protein (PMID 30236599)
- [Galactosamine co-treated with Lipopolysaccharides] results in decreased expression of PTGS1 mRNA (PMID 22107987)
- Indomethacin inhibits the reaction [[Galactosamine co-treated with Lipopolysaccharides] results in decreased expression of PTGS1 mRNA] (PMID 22107987)
- nimesulide inhibits the reaction [[Galactosamine co-treated with Lipopolysaccharides] results in decreased expression of PTGS1 mRNA] (PMID 22107987)
- [Galactosamine co-treated with Lipopolysaccharides] results in increased expression of PTGS2 mRNA (PMID 22107987)
- [Galactosamine co-treated with Lipopolysaccharides] results in increased expression of PTGS2 protein (PMID 22107987)
- Indomethacin inhibits the reaction [[Galactosamine co-treated with Lipopolysaccharides] results in increased expression of PTGS2 mRNA] (PMID 22107987)
- Indomethacin inhibits the reaction [[Galactosamine co-treated with Lipopolysaccharides] results in increased expression of PTGS2 protein] (PMID 22107987)
- [Lipopolysaccharides co-treated with Galactosamine] results in increased expression of PTGS2 protein (PMID 32453893)
- nimesulide inhibits the reaction [[Galactosamine co-treated with Lipopolysaccharides] results in increased expression of PTGS2 mRNA] (PMID 22107987)
- nimesulide inhibits the reaction [[Galactosamine co-treated with Lipopolysaccharides] results in increased expression of PTGS2 protein] (PMID 22107987)
- S-allylcysteine inhibits the reaction [[Lipopolysaccharides co-treated with Galactosamine] results in increased expression of PTGS2 protein] (PMID 32453893)
- baicalein inhibits the reaction [[Lipopolysaccharides co-treated with Galactosamine] affects the localization of RELA protein] (PMID 20850421)
- geraniol inhibits the reaction [[lipopolysaccharide, E coli O55-B5 co-treated with Galactosamine] results in increased expression of RELA mRNA] (PMID 30550845)
- geraniol inhibits the reaction [[lipopolysaccharide, E coli O55-B5 co-treated with Galactosamine] results in increased expression of RELA protein modified form] (PMID 30550845)
- [lipopolysaccharide, E coli O55-B5 co-treated with Galactosamine] results in increased expression of RELA mRNA (PMID 30550845)
- [lipopolysaccharide, E coli O55-B5 co-treated with Galactosamine] results in increased expression of RELA protein modified form (PMID 30550845)
- [Lipopolysaccharides co-treated with Galactosamine] affects the localization of RELA protein (PMID 20850421)
- Silymarin inhibits the reaction [[Lipopolysaccharides co-treated with Galactosamine] affects the localization of RELA protein] (PMID 20850421)
- [Galactosamine co-treated with Lipopolysaccharides] results in increased expression of SESN2 mRNA (PMID 25637945)
- [Galactosamine co-treated with Lipopolysaccharides] results in increased expression of SESN2 protein (PMID 25637945)
- Dextromethorphan inhibits the reaction [[lipopolysaccharide, Escherichia coli O111 B4 co-treated with Galactosamine] results in increased activity of SORD protein] (PMID 30822415)
- [lipopolysaccharide, Escherichia coli O111 B4 co-treated with Galactosamine] results in increased activity of SORD protein (PMID 30822415)
- beraprost inhibits the reaction [[Galactosamine co-treated with lipopolysaccharide, E coli O55-B5] results in increased phosphorylation of STAT3 protein] (PMID 28887131)
- [Galactosamine co-treated with lipopolysaccharide, E coli O55-B5] results in increased phosphorylation of STAT3 protein (PMID 28887131)
- ONO 1301 inhibits the reaction [[Galactosamine co-treated with lipopolysaccharide, E coli O55-B5] results in increased phosphorylation of STAT3 protein] (PMID 28887131)
- [Galactosamine co-treated with lipopolysaccharide, Escherichia coli O111 B4] results in increased expression of TLR4 protein (PMID 28125915)
- [Lipopolysaccharides co-treated with Galactosamine] results in increased expression of TLR4 protein (PMID 32453893)
- S-allylcysteine inhibits the reaction [[Lipopolysaccharides co-treated with Galactosamine] results in increased expression of TLR4 protein] (PMID 32453893)
- 1-hydroxyalantolactone inhibits the reaction [[TNF protein co-treated with Galactosamine] results in increased expression of VCAM1 mRNA] (PMID 25200604)
- 2-chloro-5-nitrobenzanilide inhibits the reaction [geraniol inhibits the reaction [[lipopolysaccharide, E coli O55-B5 co-treated with Galactosamine] results in increased expression of TNF protein]] (PMID 30550845)
- 3-Hydroxybutyric Acid promotes the reaction [[lipopolysaccharide, E coli O55-B5 co-treated with Galactosamine] results in increased expression of TNF protein] (PMID 31332890)
- 8-oxoberberine inhibits the reaction [[Lipopolysaccharides co-treated with Galactosamine] results in increased expression of TNF mRNA] (PMID 35691465)
- 8-oxoberberine inhibits the reaction [[Lipopolysaccharides co-treated with Galactosamine] results in increased expression of TNF protein] (PMID 35691465)
- beraprost inhibits the reaction [[Galactosamine co-treated with lipopolysaccharide, E coli O55-B5] results in increased expression of TNF mRNA] (PMID 28887131)
- Berberine inhibits the reaction [[Lipopolysaccharides co-treated with Galactosamine] results in increased expression of TNF mRNA] (PMID 35691465)
- Berberine inhibits the reaction [[Lipopolysaccharides co-treated with Galactosamine] results in increased expression of TNF protein] (PMID 35691465)
- cobaltiprotoporphyrin inhibits the reaction [[Lipopolysaccharides co-treated with Galactosamine] results in increased expression of TNF mRNA] (PMID 15486963)
- cobaltiprotoporphyrin inhibits the reaction [[Lipopolysaccharides co-treated with Galactosamine] results in increased expression of TNF protein] (PMID 15486963)
- Dextromethorphan inhibits the reaction [[lipopolysaccharide, Escherichia coli O111 B4 co-treated with Galactosamine] results in increased expression of TNF protein] (PMID 30822415)
- [Galactosamine co-treated with lipopolysaccharide, E coli O55-B5] results in increased expression of TNF mRNA (PMID 28887131)
- [Galactosamine co-treated with lipopolysaccharide, Escherichia coli O111 B4] results in increased expression of TNF protein (PMID 28125915)
- [Galactosamine co-treated with Lipopolysaccharides] results in increased expression of TNF mRNA (PMID 22107987)
- [Galactosamine co-treated with Lipopolysaccharides] results in increased expression of TNF protein (PMID 17602819, 20558151)
- gentiopicroside inhibits the reaction [[Galactosamine co-treated with Lipopolysaccharides] results in increased expression of TNF protein] (PMID 20558151)
- geraniol inhibits the reaction [[lipopolysaccharide, E coli O55-B5 co-treated with Galactosamine] results in increased expression of TNF protein] (PMID 30550845)
- Glycyrrhetinic Acid inhibits the reaction [[lipopolysaccharide, Escherichia coli O111 B4 co-treated with Galactosamine] results in increased expression of and results in increased secretion of TNF protein] (PMID 28213090)
- Glycyrrhetinic Acid inhibits the reaction [[lipopolysaccharide, Escherichia coli O111 B4 co-treated with Galactosamine] results in increased expression of TNF mRNA] (PMID 28213090)
- Hemin inhibits the reaction [[Lipopolysaccharides co-treated with Galactosamine] results in increased expression of TNF protein] (PMID 35691465)
- hydroquinone metabolite inhibits the reaction [[Lipopolysaccharides co-treated with Galactosamine] results in increased expression of TNF protein] (PMID 20054000)
- Indomethacin inhibits the reaction [[Galactosamine co-treated with Lipopolysaccharides] results in increased expression of TNF mRNA] (PMID 22107987)
- [lipopolysaccharide, E coli O55-B5 co-treated with Galactosamine] results in increased expression of TNF protein (PMID 24830863, 30550845, 31332890)
- [lipopolysaccharide, Escherichia coli O111 B4 co-treated with Galactosamine] results in increased expression of and results in increased secretion of TNF protein (PMID 28213090)
- [lipopolysaccharide, Escherichia coli O111 B4 co-treated with Galactosamine] results in increased expression of TNF mRNA (PMID 28213090)
- [lipopolysaccharide, Escherichia coli O111 B4 co-treated with Galactosamine] results in increased expression of TNF protein (PMID 30822415)
- [Lipopolysaccharides co-treated with Galactosamine] results in increased expression of TNF mRNA (PMID 15486963, 35691465)
- [Lipopolysaccharides co-treated with Galactosamine] results in increased expression of TNF protein (PMID 15486963, 20054000, 32453893)
- Melatonin inhibits the reaction [[Galactosamine co-treated with Lipopolysaccharides] results in increased expression of TNF protein] (PMID 17602819)
- [Methylene Chloride co-treated with Biliverdine] inhibits the reaction [[Lipopolysaccharides co-treated with Galactosamine] results in increased expression of TNF protein] (PMID 15486963)
- nilotinib inhibits the reaction [[Galactosamine co-treated with lipopolysaccharide, Escherichia coli O111 B4] results in increased expression of TNF protein] (PMID 28125915)
- nimesulide inhibits the reaction [[Galactosamine co-treated with Lipopolysaccharides] results in increased expression of TNF mRNA] (PMID 22107987)
- ONO 1301 inhibits the reaction [[Galactosamine co-treated with lipopolysaccharide, E coli O55-B5] results in increased expression of TNF mRNA] (PMID 28887131)
- Prednisolone inhibits the reaction [[Lipopolysaccharides co-treated with Galactosamine] results in increased expression of TNF protein] (PMID 20054000)
- Rotenone inhibits the reaction [[lipopolysaccharide, E coli O55-B5 co-treated with Galactosamine] results in increased expression of TNF mRNA] (PMID 24830863)
- Rotenone inhibits the reaction [[lipopolysaccharide, E coli O55-B5 co-treated with Galactosamine] results in increased expression of TNF protein] (PMID 24830863)
- S-allylcysteine inhibits the reaction [[Lipopolysaccharides co-treated with Galactosamine] results in increased expression of TNF protein] (PMID 32453893)
- Silymarin inhibits the reaction [[Lipopolysaccharides co-treated with Galactosamine] results in increased expression of TNF mRNA] (PMID 35691465)
- Silymarin inhibits the reaction [[Lipopolysaccharides co-treated with Galactosamine] results in increased expression of TNF protein] (PMID 35691465)
- [TNF protein co-treated with Galactosamine] results in increased expression of VCAM1 mRNA (PMID 25200604)
- zinc protoporphyrin inhibits the reaction [8-oxoberberine inhibits the reaction [[Lipopolysaccharides co-treated with Galactosamine] results in increased expression of TNF protein]] (PMID 35691465)
- baicalein inhibits the reaction [[Galactosamine co-treated with Lipopolysaccharides] results in decreased activity of XIAP protein] (PMID 20850421)
- [Galactosamine co-treated with Lipopolysaccharides] results in decreased activity of XIAP protein (PMID 20850421)
- Silymarin inhibits the reaction [[Galactosamine co-treated with Lipopolysaccharides] results in decreased activity of XIAP protein] (PMID 20850421)

Effects on cell and tissue processes:
- [Lipopolysaccharides co-treated with Galactosamine] results in increased alkaline phosphatase activity, in Serum (PMID 32453893)
- S-allylcysteine inhibits the reaction [[Lipopolysaccharides co-treated with Galactosamine] results in increased alkaline phosphatase activity], in Serum (PMID 32453893)
- Disulfiram inhibits the reaction [[Galactosamine co-treated with TNF protein] results in increased apoptotic DNA fragmentation], in Liver, Hepatocytes (PMID 10975995)
- [Galactosamine co-treated with Lipopolysaccharides] results in increased apoptotic DNA fragmentation, in Liver (PMID 17602819)
- [Galactosamine co-treated with TNF protein] results in increased apoptotic DNA fragmentation, in Liver, Hepatocytes (PMID 10975995)
